# The Putative Sulfate Exporter (PSE) Family (TC 2.A.98)

Transporter Classification Database family. Class 2: Electrochemical Potential-driven Transporters; subclass 2.A: Porters (uniporters, symporters, antiporters). Superfamily: CPA Superfamily.

Many putative 10 or 11 TMS bacterial proteins comprise the PSE family. They are found in diverse bacteria and archaea. The genes encoding some of these homologues may be induced by growth in the presence of cysteate (suyZ) or taurine (tauZ) (COG2855; Rein et al., 2005). These proteins are related to the 12 TMS members of the CPA superfamily and are distantly related to the MadML malonate:H+ symporter (TC #2.A.70).